Targets and pathways associated with the anti-inflammatory and antirheumatic effects of BAC
Pharmacological effects, molecular mechanisms, and pharmacokinetics of benzoylaconine: a systematic review. Huamei Zhuang, et al. Front Pharmacol. 2025;16(NA). PMC12392121, F4

Targets and pathways associated with the anti-inflammatory and antirheumatic effects of BAC. The symbols “↓”, “↑”, “┤,” and p denote protein downregulation, upregulation, inhibition, and phosphorylation, respectively. Arrows (“→”) indicate signal transduction or promotion

Automatic matches of the figure's words to Homo sapiens gene names (unchecked): ACE, TLR4, SOX5, STAT3
